Enzyme: hydroxyacylglutathione hydrolase
EC 3.1.2.6
Class: Hydrolases > Acting on ester bonds > Thioester hydrolases
Systematic name: S-(2-hydroxyacyl)glutathione hydrolase
Also called: glyoxalase II; S-2-hydroxylacylglutathione hydrolase; hydroxyacylglutathione hydrolase; acetoacetylglutathione hydrolase

[Reaction]
S-(2-hydroxyacyl)glutathione + H2O = glutathione + a 2-hydroxy carboxylate

[Reactions in KEGG]
(R)-S-Lactoylglutathione + H2O <=> Glutathione + (R)-Lactate (R01736)
S-(2-Hydroxyacyl)glutathione + H2O <=> Glutathione + 2-Hydroxy carboxylate (R04090)

[Substrates]
S-(2-hydroxyacyl)glutathione; H2O

[Products]
glutathione; 2-hydroxy carboxylate

[Pathways]
Pyruvate metabolism (map00620)
Metabolic pathways (map01100)

[Comment]
Also hydrolyses S-acetoacetylglutathione, but more slowly.

[Orthologs]
hydroxyacylglutathione hydrolase (gloB, gloC, K01069): human HAGH, HAGHL; budding yeast GLO2, GLO4; Arabidopsis GLX2-4, GLX2-5, GLX2-1, GLY2; E. coli gloB, gloC

[History]
EC 3.1.2.6 created 1961 (EC 3.1.2.8 created 1961, incorporated 1978)

[References]
RACKER E. Spectrophotometric measurements of the metabolic formation and degradation of thiol esters and enediol compounds. Biochim Biophys Acta 9:577-8 (1952) PMID:13032160
Uotila L. Preparation and assay of glutathione thiol esters. Survey of human liver glutathione thiol esterases. Biochemistry 12:3938-43 (1973) PMID:4200890
Uotila L. Purification and characterization of S-2-hydroxyacylglutathione hydrolase (glyoxalase II) from human liver. Biochemistry 12:3944-51 (1973) PMID:4745654
